Copper
Phoxinus keumkang, Comparative Toxicogenomics Database, MeSH D003300

Copper results in increased expression of mRNA:
- HPXB (PMID 29542267)
